Signalogs: Orthology-Based Identification of Novel Signaling Pathway Components in Three Metazoans
Signalogs: Orthology-Based Identification of Novel Signaling Pathway Components in Three Metazoans. Tamás Korcsmáros, et al. PLoS One. 2011;6(5):e19240. PMC3086880, Figure 5

This figure displays a subset of the C. elegans Notch pathway with selected predicted pathway member proteins and their properties. This image includes multiple snapshots taken from the interactive ortholog viewer available at http://signalink.org. Links representing interactions with direct and indirect evidence are displayed as normal and dashed line styles, respectively. Activations (and inhibitions) are represented with normal (and blunted) arrows.
